TPP regulon
Colwellia psychrerythraea 34H, RegPrecise 3

Regulator family: RF00059
Regulog: TPP - Alteromonadales
Regulator type: RNA regulatory element
Size: 8 genes in 2 operons
Method: comparative genomics reconstruction; positions are relative to the first gene's start codon

Regulated operons:
Operon omp_thi-ykoF-pnuT-PF01636
  Element: GCGTTGAACCAAGGG... at -469 (score 22.9)
  omp_thi (CPS_0067): predicted thiamin-specific outer membrane transporter, TonB-dependent
  ykoF (CPS_0066): Thiamin/hydroxymethyl pyrimidine-binding YkoF, putative
  pnuT (CPS_0065): Predicted thiamin transporter PnuT
  PF01636 (CPS_0064): Putative thiamine kinase, PnuT-associated, THI-regulated
Operon thiC-thiO-thiS-thiG
  Element: AACACTTGTCGGAGT... at -236 (score 69.4)
  thiC (CPS_0250): Thiamin biosynthesis protein ThiC
  thiO (CPS_0251): Glycine oxidase ThiO (EC 1.4.3.19)
  thiS (CPS_0252): Sulfur carrier protein ThiS
  thiG (CPS_0253): Thiazole biosynthesis protein ThiG
